Fission Yeast Cell Integrity Pathway: A Functional Hub for Cell Survival upon Stress and Beyond
The Fission Yeast Cell Integrity Pathway: A Functional Hub for Cell Survival upon Stress and Beyond. José Cansado, et al. J Fungi (Basel). 2022 Jan;8(1):32. PMC8781887, F1

Organization and biological roles of the fission yeast Cell Integrity Pathway (CIP). (A) The overall architecture and main components of the CIP in S. pombe. (B) Transcriptional regulation. Atf1, the main downstream transcription factor regulated by the stress activated MAPK pathway (SAPK) via Sty1 MAPK, can be also targeted by Pmk1 under specific stimuli, such as cell wall stress. The possibility that Pmk1 may, together with Sty1, regulate the expression of other Atf1-dependent genes besides ecm33+ is currently unknown. (C) Control of mRNA-stability through RNA binding proteins (RBPs). The RBPs Nrd1 and Rnc1 become phosphorylated by Pmk1 during growth and stress to modulate the stability of mRNAs encoding the dual specificity phosphatase Pmp1 (Rnc1), and the myosin II essential light chain Cdc4 (Nrd1), thus allowing an accurate control of the Pmk1 activity threshold and cytokinesis, respectively. Sty1 also phosphorylates Rnc1 in vivo to prompt destabilization of mRNAs encoding SAPK components, resulting in reduced MAPK activity. (D) Regulation of calcium homeostasis. Pmk1 and calcineurin antagonistically regulate the activity of the Yam8-Cch1 channel complex to modulate the calcium influx in response to saline and cell wall stresses. (E) Functional cross-talks. Upper: Functional interaction between CIP and target of rapamycin (TOR) signaling pathways. Tor complex-2 (TORC2) and its main activator, the Rab GTPase Ryh1, positively control de novo synthesis of Pck2 and trigger Pmk1 activation in response to cell wall (CW) damage or upon glucose limitation. Ryh1 also promotes the plasma membrane targeting of several CIP upstream components and Pmk1 activation independently of TORC2 signaling. Conversely, activated Pmk1 down-regulates Ryh1 activity. Lower: The SAPK pathway negatively controls CIP signaling through the transcriptional induction of the MAPK phosphatases, Pyp1, Pyp2, Ptc1, and Ptc3, that dephosphorylate both Sty1 and Pmk1. Pmk1 dual specificity phosphatase Pmp1 also dephosphorylates Spk1, the MAPK of the pheromone response pathway. Dotted lines indicate that the molecular links and/or mechanisms have not been fully established. CW: cell wall; PM: plasma membrane; CC: cell cycle; RBP: RNA binding protein; and PPases: phosphatases. Please see the main text for specific nomenclature and details.

Text mining of the figure suggests these Homo sapiens genes: PCK2, PCK1, ATF1, CLP1, FBP1
